Reaction: GDP-mannose mannophosphohydrolase
KEGG reaction R00881

Equation
GDP-mannose + H2O <=> GMP + D-Mannose 1-phosphate

Compounds
* H2O (C00001, H2O)
* GDP-mannose (C00096, C16H25N5O16P2)
* GMP (C00144, C10H14N5O8P)
* D-Mannose 1-phosphate (C00636, C6H13O9P)

Substrate-product pairs
* GDP-mannose / GMP (RC00002)
* GDP-mannose / D-Mannose 1-phosphate (RC00002)

Pathways
* Fructose and mannose metabolism (map00051)

Enzymes
* ADP-sugar diphosphatase (EC 3.6.1.21)
* (EC 3.6.1.-)

Cross-references
* RHEA: 27981
